MNXR108764: R04257

Reaction: piceatannol = trans-resveratrol
Not balanced or not checked.
EC numbers: 1.14.-.-

The same reaction in each source database:
- KEGG R04257: Resveratrol <=> Piceatannol
- ModelSEED rxn02968 (R04257): Resveratrol = Piceatannol
